MNXR151755: Sulfite oxidase

Reaction: 2 Ferrocytochrome C (MNXM1108006) [side 1] + 2 H(+) (MNXM1) [side 1] + sulfate (MNXM58) [side 2] = sulfite (MNXM726339) [side 2] + 2 Ferricytochrome c (MNXM731954) [side 1] + H2O (WATER) [side 2]
Mass and charge balanced. Transport between compartments.
EC numbers: 1.8.2.1 (sulfite dehydrogenase (cytochrome))

The same reaction in each source database:
- BiGG SULFOX (Sulfite oxidase): 2 H+ [cytosol] + Sulfate [cytosol] + 2 Ferrocytochrome C [mitochondrion] = H2O H2O [cytosol] + Sulfite [cytosol] + 2 Ferricytochrome c [mitochondrion]
